Organism: Bacillus subtilis 168
Source: SubtiWiki

Genes in order:
1. gerBA (BSU_35800): part of the putative nutrient-gated GerBA-GerBB-GerBC ion channel
2. gerBB (BSU_35810): part of the putative nutrient-gated GerBA-GerBB-GerBC ion channel
3. gerBC (BSU_35820): part of the putative nutrient-gated GerBA-GerBB-GerBC ion channel

Sigma factor: sigG

Operon: gerBA to gerBC operon
